Curated chemical-gene interactions, Comparative Toxicogenomics Database
Organism: Homo sapiens

The compound results in increased activity of protein:
- ESR1, ESR2 (PMID 28571686)
- PPARG (PMID 26172262)

The compound results in increased activity of protein alternative form:
- NR1I2, NR1I3 (PMID 21227907)

The compound binds to protein:
- NR1I3 (PMID 25938866)

The compound results in increased expression of protein:
- PPARG (PMID 29061543)

Interactions in context:
- [diethyl phthalate co-treated with Diethylhexyl Phthalate co-treated with Dibutyl Phthalate co-treated with diisononyl phthalate co-treated with the compound co-treated with butylbenzyl phthalate] affects the reaction [CGA protein affects the expression of ADAMTS1 mRNA] (PMID 37552060)
- the compound inhibits the reaction [Dihydrotestosterone binds to and results in increased activity of AR protein] (PMID 15840436)
- the compound inhibits the reaction [Dihydrotestosterone results in increased activity of AR protein] (PMID 28571686)
- Cyclic AMP inhibits the reaction [[diethyl phthalate co-treated with Diethylhexyl Phthalate co-treated with Dibutyl Phthalate co-treated with diisononyl phthalate co-treated with the compound co-treated with butylbenzyl phthalate] inhibits the reaction [CGA protein results in increased expression of PGR mRNA]] (PMID 37552060)
- [diethyl phthalate co-treated with Diethylhexyl Phthalate co-treated with Dibutyl Phthalate co-treated with diisononyl phthalate co-treated with the compound co-treated with butylbenzyl phthalate] affects the reaction [CGA protein results in increased expression of CXCR4 mRNA] (PMID 37552060)
- [diethyl phthalate co-treated with Diethylhexyl Phthalate co-treated with Dibutyl Phthalate co-treated with diisononyl phthalate co-treated with the compound co-treated with butylbenzyl phthalate] affects the reaction [CGA protein results in increased expression of CYP11A1 mRNA] (PMID 37552060)
- [diethyl phthalate co-treated with Diethylhexyl Phthalate co-treated with Dibutyl Phthalate co-treated with diisononyl phthalate co-treated with the compound co-treated with butylbenzyl phthalate] affects the reaction [CGA protein results in increased expression of HSD3B2 mRNA] (PMID 37552060)
- [diethyl phthalate co-treated with Diethylhexyl Phthalate co-treated with Dibutyl Phthalate co-treated with diisononyl phthalate co-treated with the compound co-treated with butylbenzyl phthalate] affects the reaction [CGA protein results in increased expression of PTX3 mRNA] (PMID 37552060)
- [diethyl phthalate co-treated with Diethylhexyl Phthalate co-treated with Dibutyl Phthalate co-treated with diisononyl phthalate co-treated with the compound co-treated with butylbenzyl phthalate] inhibits the reaction [CGA protein results in increased expression of PGR mRNA] (PMID 37552060)
- [diethyl phthalate co-treated with Diethylhexyl Phthalate co-treated with Dibutyl Phthalate co-treated with diisononyl phthalate co-treated with the compound co-treated with butylbenzyl phthalate] inhibits the reaction [CGA protein results in increased expression of RGS2 mRNA] (PMID 37552060)
- [diethyl phthalate co-treated with Diethylhexyl Phthalate co-treated with Dibutyl Phthalate co-treated with diisononyl phthalate co-treated with the compound co-treated with butylbenzyl phthalate] inhibits the reaction [CGA protein results in increased expression of STAR mRNA] (PMID 37552060)
- the compound binds to and results in increased activity of ESR1 protein (PMID 15840436, 27633901)
- the compound inhibits the reaction [Estradiol results in increased activity of ESR1 protein] (PMID 28571686)
- Tamoxifen inhibits the reaction [the compound binds to and results in increased activity of ESR1 protein] (PMID 15840436)
- the compound binds to and results in increased activity of ESR2 protein (PMID 27633901)
- the compound inhibits the reaction [Estradiol results in increased activity of ESR2 protein] (PMID 28571686)
- [FLG gene polymorphism affects the susceptibility to the compound] which affects the abundance of mono-isobutyl phthalate (PMID 24380925)
- [the compound co-treated with Androstanols] results in increased activity of NR1I3 protein alternative form (PMID 21227907)
- the compound binds to and results in increased activity of PPARG protein (PMID 24155963, 27633901)
- the compound binds to and results in decreased activity of THRB protein (PMID 27633901)
- [the compound results in increased abundance of mono-isobutyl phthalate] which results in decreased secretion of TSHB protein (PMID 29734584)

Effects on cell and tissue processes:
- [diethyl phthalate co-treated with Diethylhexyl Phthalate co-treated with Dibutyl Phthalate co-treated with diisononyl phthalate co-treated with the compound co-treated with butylbenzyl phthalate] inhibits the reaction [CGA protein results in increased activation of protein kinase A activity], in Ovary, Granulosa Cells (PMID 37552060)
- [diethyl phthalate co-treated with Diethylhexyl Phthalate co-treated with Dibutyl Phthalate co-treated with diisononyl phthalate co-treated with the compound co-treated with butylbenzyl phthalate] inhibits the reaction [CGA protein results in increased cAMP biosynthetic process], in Ovary, Granulosa Cells (PMID 37552060)
- Dibutyl Phthalate affects the reaction [the compound results in decreased cell population proliferation], in A549 Cells (PMID 36708983)
- Dibutyl Phthalate affects the reaction [the compound results in decreased cell population proliferation], in Vulva, Epidermis, Cell Line, Tumor (PMID 36708983)
- the compound affects the reaction [Dibutyl Phthalate results in decreased cell population proliferation], in A549 Cells (PMID 36708983)
- the compound affects the reaction [Dibutyl Phthalate results in decreased cell population proliferation], in Vulva, Epidermis, Cell Line, Tumor (PMID 36708983)
- the compound results in decreased cell population proliferation, in A549 Cells (PMID 36708983)
- the compound results in decreased cell population proliferation, in Vulva, Epidermis, Cell Line, Tumor (PMID 36708983)
- Dibutyl Phthalate affects the reaction [the compound results in decreased cellular metabolic process], in Vulva, Epidermis, Cell Line, Tumor (PMID 36708983)
- Dibutyl Phthalate affects the reaction [the compound results in decreased cellular metabolic process], in A549 Cells (PMID 36708983)
- the compound affects the reaction [Dibutyl Phthalate results in decreased cellular metabolic process], in Vulva, Epidermis, Cell Line, Tumor (PMID 36708983)
- the compound affects the reaction [Dibutyl Phthalate results in decreased cellular metabolic process], in A549 Cells (PMID 36708983)
- the compound results in decreased cellular metabolic process, in Vulva, Epidermis, Cell Line, Tumor (PMID 36708983)
- the compound results in decreased cellular metabolic process, in A549 Cells (PMID 36708983)
- Dibutyl Phthalate affects the reaction [[the compound results in increased import across plasma membrane] which results in increased import of Neutral Red], in A549 Cells (PMID 36708983)
- the compound affects the reaction [[Dibutyl Phthalate results in increased import across plasma membrane] which results in increased import of Neutral Red], in A549 Cells (PMID 36708983)
- the compound results in increased import across plasma membrane, in A549 Cells (PMID 36708983)
- the compound results in increased import across plasma membrane, in Vulva, Epidermis, Cell Line, Tumor (PMID 36708983)
- [the compound results in increased import across plasma membrane] which results in increased import of Neutral Red, in A549 Cells (PMID 36708983)
- [the compound results in increased import across plasma membrane] which results in increased import of Neutral Red, in Vulva, Epidermis, Cell Line, Tumor (PMID 36708983)
- [[the compound results in increased abundance of mono-isobutyl phthalate] which results in increased negative regulation of thyroid-stimulating hormone secretion] which results in decreased secretion of TSHB protein, in Serum (PMID 29734584)
- [diethyl phthalate co-treated with Diethylhexyl Phthalate co-treated with Dibutyl Phthalate co-treated with diisononyl phthalate co-treated with the compound co-treated with butylbenzyl phthalate] inhibits the reaction [CGA protein results in increased positive regulation of progesterone biosynthetic process], in Ovary, Granulosa Cells (PMID 37552060)
- [[the compound results in increased abundance of mono-isobutyl phthalate] which results in increased positive regulation of thyroid hormone generation] which results in increased abundance of Thyroxine, in Serum (PMID 29734584)

Compound: diisobutyl phthalate (MeSH C025605)
